L-histidine biosynthesis in Pyrococcus furiosus (strain ATCC 43587 / DSM 3638 / JCM 8422 / Vc1)

Class: Amino-acid biosynthesis

Sub-pathway: L-histidine from 5-phospho-alpha-D-ribose 1-diphosphate
Step 1 of 9: ATP phosphoribosyltransferase, gene hisG (PF1658), UniProt Q8U0D4, EC 2.4.2.17
  1-(5-phospho-beta-D-ribosyl)-ATP + diphosphate = 5-phospho-alpha-D-ribose 1-diphosphate + ATP [RHEA:18473]
  Location: Cytoplasm
Step 2 of 9: Histidine biosynthesis bifunctional protein HisIE, gene hisI (PF1664), UniProt P58853, EC 3.5.4.19, 3.6.1.31
  1-(5-phospho-beta-D-ribosyl)-ATP + H2O = 1-(5-phospho-beta-D-ribosyl)-5'-AMP + diphosphate + H(+) [RHEA:22828]
  1-(5-phospho-beta-D-ribosyl)-5'-AMP + H2O = 1-(5-phospho-beta-D-ribosyl)-5-[(5-phospho-beta-D-ribosylamino)methylideneamino]imidazole-4-carboxamide [RHEA:20049]
  Location: Cytoplasm
Step 3 of 9: Histidine biosynthesis bifunctional protein HisIE, gene hisI (PF1664), UniProt P58853, EC 3.5.4.19, 3.6.1.31
  1-(5-phospho-beta-D-ribosyl)-ATP + H2O = 1-(5-phospho-beta-D-ribosyl)-5'-AMP + diphosphate + H(+) [RHEA:22828]
  1-(5-phospho-beta-D-ribosyl)-5'-AMP + H2O = 1-(5-phospho-beta-D-ribosyl)-5-[(5-phospho-beta-D-ribosylamino)methylideneamino]imidazole-4-carboxamide [RHEA:20049]
  Location: Cytoplasm
Step 4 of 9: 1-(5-phosphoribosyl)-5-[(5-phosphoribosylamino)methylideneamino] imidazole-4-carboxamide isomerase, gene hisA (PF1662), UniProt P58791, EC 5.3.1.16
  1-(5-phospho-beta-D-ribosyl)-5-[(5-phospho-beta-D-ribosylamino)methylideneamino]imidazole-4-carboxamide = 5-[(5-phospho-1-deoxy-D-ribulos-1-ylimino)methylamino]-1-(5-phospho-beta-D-ribosyl)imidazole-4-carboxamide [RHEA:15469]
  Location: Cytoplasm
Step 5 of 9: Imidazole glycerol phosphate synthase subunit HisF, gene hisF (PF1663), UniProt P58800, EC 4.3.2.10
  5-[(5-phospho-1-deoxy-D-ribulos-1-ylimino)methylamino]-1-(5-phospho-beta-D-ribosyl)imidazole-4-carboxamide + L-glutamine = D-erythro-1-(imidazol-4-yl)glycerol 3-phosphate + 5-amino-1-(5-phospho-beta-D-ribosyl)imidazole-4-carboxamide + L-glutamate + H(+) [RHEA:24793]
  Location: Cytoplasm
  Function: IGPS catalyzes the conversion of PRFAR and glutamine to IGP, AICAR and glutamate. The HisF subunit catalyzes the cyclization activity that produces IGP and AICAR from PRFAR using the ammonia provided by the HisH subunit (By similarity).
Step 5 of 9: Imidazole glycerol phosphate synthase subunit HisH, gene hisH (PF1661), UniProt P58789, EC 4.3.2.10, 3.5.1.2
  5-[(5-phospho-1-deoxy-D-ribulos-1-ylimino)methylamino]-1-(5-phospho-beta-D-ribosyl)imidazole-4-carboxamide + L-glutamine = D-erythro-1-(imidazol-4-yl)glycerol 3-phosphate + 5-amino-1-(5-phospho-beta-D-ribosyl)imidazole-4-carboxamide + L-glutamate + H(+) [RHEA:24793]
  L-glutamine + H2O = L-glutamate + NH4(+) [RHEA:15889]
  Location: Cytoplasm
  Evidence for the pathway: by sequence model
Step 6 of 9: Imidazoleglycerol-phosphate dehydratase, gene hisB (PF1660), UniProt P58880, EC 4.2.1.19
  D-erythro-1-(imidazol-4-yl)glycerol 3-phosphate = 3-(imidazol-4-yl)-2-oxopropyl phosphate + H2O [RHEA:11040]
  Location: Cytoplasm
  Evidence for the pathway: by sequence model
Step 7 of 9: Histidinol-phosphate aminotransferase, gene hisC (PF1665), UniProt Q8TH25, EC 2.6.1.9
  L-histidinol phosphate + 2-oxoglutarate = 3-(imidazol-4-yl)-2-oxopropyl phosphate + L-glutamate [RHEA:23744]
  Cofactors: pyridoxal 5'-phosphate
  Evidence for the pathway: by sequence model
Step 9 of 9: Histidinol dehydrogenase, gene hisD (PF1659), UniProt O59626, EC 1.1.1.23
  L-histidinol + 2 NAD(+) + H2O = L-histidine + 2 NADH + 3 H(+) [RHEA:20641]
  Cofactors: Zn(2+)
